hypoxanthine(out) = hypoxanthine(in)
Rhea reaction RHEA:71515

Left side:
- hypoxanthine (outside): CHEBI:17368; formula C5H4N4O, charge 0; SMILES O=c1[nH]cnc2nc[nH]c12
Right side:
- hypoxanthine (inside): CHEBI:17368; formula C5H4N4O, charge 0; SMILES O=c1[nH]cnc2nc[nH]c12
Reaction SMILES (left to right): O=C1NC=NC2=C1N/C=N\2>>O=C1NC=NC2=C1N/C=N\2
Status: approved, transport across a membrane, chemically balanced.
Cross-references: Reactome R-HSA-109527.3; Reactome R-HSA-109529.3; MetaCyc TRANS-RXN0-579

Enzymes curated in Swiss-Prot (14 proteins, 9 organisms):
- Crithidia fasciculata: Nucleoside transporter 1 (Q9GTP5; experimental; PMID:15694482)
- Homo sapiens (Human): SLC29A2, Equilibrative nucleoside transporter 2 (Q14542; physiological direction left-to-right and right-to-left; experimental; PMID:16214850, PMID:21795683); SLC43A3, Equilibrative nucleobase transporter 1 (Q8NBI5; physiological direction left-to-right; experimental; PMID:26455426); SLC29A1, Equilibrative nucleoside transporter 1 (Q99808; experimental; PMID:21795683)
- Plasmodium falciparum (isolate 3D7): NT1, Nucleoside transporter 1 (Q8IDM6; experimental; PMID:10861212, PMID:18639591, PMID:25602169)
- Rattus norvegicus (Rat): Slc29a1, Equilibrative nucleoside transporter 1 (O54698; by similarity); Slc29a2, Equilibrative nucleoside transporter 2 (O54699; physiological direction left-to-right and right-to-left; experimental; PMID:18048066)
- Trypanosoma brucei brucei (strain 927/4 GUTat10.1): Tb11.02.1100, Nucleobase transporter 8.1 (Q386F1; experimental; PMID:12946846)
- Bos taurus (Bovine): SLC43A3, Equilibrative nucleobase transporter 1 (Q1JPD8; physiological direction left-to-right; by similarity)
- Mus musculus (Mouse): Slc43a3, Equilibrative nucleobase transporter 1 (A2AVZ9; physiological direction left-to-right; by similarity); Slc29a2, Equilibrative nucleoside transporter 2 (Q61672; physiological direction left-to-right and right-to-left; by similarity); Slc29a1, Equilibrative nucleoside transporter 1 (Q9JIM1; by similarity)
- Plasmodium berghei (strain Anka): NT1, Nucleoside transporter 1 (A0A509AYF4; by similarity)
- Plasmodium vivax (strain Salvador I): NT1, Nucleoside transporter 1 (A5K8B0; by similarity)

Literature: PMID:26455426, PMID:10861212, PMID:12006583, PMID:18639591, PMID:21795683
